Osthole attenuates trastuzumab-induced cardiotoxicity in mice by enhancing autophagy via regulating the p38MAPK/mTOR signaling pathway
Osthole attenuates trastuzumab-induced cardiotoxicity in mice by enhancing autophagy via regulating the p38MAPK/mTOR signaling pathway. Huan Hou, et al. J Tradit Complement Med. 2026 May;16(3). PMC13083299, F10

Schematic illustration summarizing the protective effects of OST against TRZ-induced cardiotoxicity by enhancing autophagy via regulating the p38MAPK/mTOR signaling pathway

Text mining of the figure suggests these Homo sapiens genes: DDOST, MCF2L, MTOR, DNAL1, BECN1, GTF2H1, SQSTM1, KHDRBS1, NUP62, DCTN4
